4alpha-hydroxymethyl-5alpha-cholesta-7,24-dien-3beta-ol (cpd23638) in ModelSEED biochemistry

formula C28H46O2, charge 0, mass 414.0; SMILES CC(C)=CCC[C@@H](C)[C@H]1CC[C@H]2C3=CC[C@H]4[C@H](CO)[C@@H](O)CC[C@]4(C)[C@H]3CC[C@]12C; InChIKey FTXKHJXUVPWVQB-LVSAPHKCSA-N

Synonyms: 4alpha-methylhydroxy-5alpha-cholest-7,24-dien-3beta-ol

MetaCyc CPD-12917, CPD-23713

Formed in:
- NADH + O2 + H+ + 24-dehydrolophenol + FERRICYTOCHROME-B5 <=> H2O + NAD + 4alpha-hydroxymethyl-5alpha-cholesta-7,24-dien-3beta-ol + FERROCYTOCHROME-B5 (rxn22269, EC 1.14.13.-)
- O2 + 2 H+ + 24-dehydrolophenol + 2 FERROCYTOCHROME-B5 <=> H2O + 4alpha-hydroxymethyl-5alpha-cholesta-7,24-dien-3beta-ol + 2 FERRICYTOCHROME-B5 (rxn40727)
Consumed in:
- NADH + O2 + H+ + 4alpha-hydroxymethyl-5alpha-cholesta-7,24-dien-3beta-ol + FERRICYTOCHROME-B5 <=> 2 H2O + NAD + 4alpha-formyl-5alpha-cholesta-7,24-dien-3beta-ol + FERROCYTOCHROME-B5 (rxn22270, EC 1.14.13.-)
- O2 + 2 H+ + 4alpha-hydroxymethyl-5alpha-cholesta-7,24-dien-3beta-ol + 2 FERROCYTOCHROME-B5 <=> 2 H2O + 4alpha-formyl-5alpha-cholesta-7,24-dien-3beta-ol + 2 FERRICYTOCHROME-B5 (rxn47049)